queuosine biosynthesis I (de novo)

Source: MetaCyc pathway diagram

Processes:
1. 2 NADPH + 3 H+ + preQ0 => preQ1 + 2 NADP+
2. a guanine34 in tRNA + preQ1 => a 7-aminomethyl-7-deazaguanosine34 in tRNA + guanine
   catalysed by: Tgt (needs or is activated by Zn2+) (inhibited by N-ethylmaleimide, 5,5'-dithio-bis-2-nitrobenzoate, FMPP, ethylacetimidate, 7-methyl-preQ0, dimethylsuberimidate, methylmethanethiosulfonate)
3. a 7-aminomethyl-7-deazaguanosine34 in tRNA + SAM => H+ + met + adenine + an epoxyqueuosine34 in tRNA
   catalysed by: QueA (inhibited by sinefungin, SAH)
4. an epoxyqueuosine34 in tRNA + A(H2) => H2O + a queuosine34 in tRNA + A
   catalysed by: QueH; QueG

Identifier: PWY-6700
